# Erythroblasts
Organism: Homo sapiens
Source: UniProt tissue, tissue

Members (5):
1. CACNA2D4, GFI1B, RNF130, TRIM58, TSPAN33